Virtual chondrocyte - PPI layer (SBML model, repository lialiosd/Insilico_chondro) (part 1 of 2)

Comprehensive regulatory network of chondrocyte differentiation. The focus is on articular cartilage and osteoarthritis: growth plate network was used as a starting point and was extended to articular cartilage chondrocyte. The full regulatory network is composed of 2 layers: (1) the protein signalling pathways (from growth factors to the transcription factors) and (2) the gene regulatory network (transcription factors regulating the gene that code for the upstream proteins). This version corresponds to the part (1) protein signalling network.
Lesage 2022 - The virtual chondrocyte: articular chondrocyte regulatory network - Protein signaling layer
This model is described in the article:
An integrated in silico-in vitro approach for identification of therapeutic drug targets for osteoarthritis - preprint
Raphaëlle Lesage, Mauricio N. Ferrao Blanco, Roberto Narcisi, Tim Welting, Gerjo J.V.M. van Osch, Liesbet Geris
bioRxiv 2021.09.27.461207
Abstract:
BACKGROUND:Without the availability of disease-modifying drugs, there is an unmet therapeutic need for osteoarthritic patients. During osteoarthritis, the homeostasis of articular chondrocytes is dysregulated and a phenotypical transition called hypertrophy occurs, leading to cartilage degeneration. Targeting this phenotypic transition has emerged as a potential therapeutic strategy. Chondrocyte phenotype maintenance and switch are controlled by an intricate network of intracellular factors, each influenced by a myriad of feedback mechanisms, making it challenging to intuitively predict treatments outcomes, while in silico modeling can help unravel that complexity. In this study, we aim to develop a virtual articular chondrocyte to guide experiments in order to rationalize the identification of potential drug targets via screening of combination therapies through computational modeling and simulations. RESULTS: We developed a signal transduction network model using knowledge-based and data-driven (machine learning) modelling technologies. The in silico high-throughput screening of (pairwise) perturbations operated with that network model highlighted conditions potentially affecting the hypertrophic switch. A selection of promising combinations were further tested in a murine cell line and primary human chondrocytes, which notably highlighted a previously unreported synergistic effect between the Protein Kinase A and the Fibroblast Growth Factor Receptor 1. CONCLUSION: Here, we provide a virtual articular chondrocyte in the form of a signal transduction interactive knowledge base and of an executable computational model. Our in silico-in vitro strategy opens new routes for developing osteoarthritis targeting therapies by refining the early stages of drug targets discovery.

Compartments: cytosol

Species
- ERK1/2: symbol S_1; initial 0; levels 0-1. mitogen-activated protein kinase or extracellular signal-regulated kinase1&2. ERK1 (Mapk3) MGI:1346859, NCBI gene: 26417 / ERK2 (Mapk1): MGI:1346858, NCBI gene: 26413 It is a signaling kinase protein transducing signals in the MAPK signalling pathways. It stands at the end of the cascade to phosphorylate and thereby activate various transcription factors. "ERK function in cartilage is to stimulate not cell proliferation, but rather chondrocyte maturation" extracellular signal-regulated kinase. ERK1/2 = MAPK3/1
- IkBa: symbol S_2; initial 0; levels 0-1. Nuclear factor of kappa light polypeptide gene enhancer in B cells inhibitor, alpha (I(Kappa)B(alpha) or Nfkbi). MGI:104741, NCBI Gene: 18035 IκBα is a specific inhibitor of Nfkb, it binds and sequestrate Nfkb proteins in the cytosol as well as promote its translocation outside the nucelus thereby preventing its transcriptional activity Ikba is also inlvonved in an autoregulatory loop with Nfkb (see GRN)
- FGFR1: symbol S_3; initial 0; levels 0-1. FGFR3 and FGFR1 are the major FGF receptor isoforms expressed in human articular cartilage and the modification of a balance between the two might contribute to OA fgfr1 (FGF receptor 1) MGI:95522 , NCBI gene:14182 FGFR1 is expressed in hypetrophic chondrocytes and tabecular bone FGFR1 inhibitor protects against cartilage degradation in a murine model of osteoarthritis Fgfr1 promotes osteoarthitis in articular cartilage. Loss of Fgfr1 reduces hypertophic differentiation FGF2 pro-anabolic effect on cartilage would be transduced by FGFR1
- SMAD3: symbol S_4; initial 0; levels 0-1. The TGF-beta/Smad3 axis promotes pro-anabolic signals and tend to prevent chondrocyte hypertrophy. One of the mode of action might the recruitment of HDAC4 deacetylase to limit Runx2 transcriptional activity Smad3/Smad2 transduce TGFβ signal in chondrocyte. In presence of TGFβ, Smad3 complexes with co-Smad4 and translocate in the nucleus where it has a transcriptional activity Smad3 might be involved in both onset and progression of OA. Smad3−/− mice gradually developed an end-stage OA phenotype Smad3: MGI:1201674, NCBI gene: 17127 Smad2 and Smad3 are considered to have similar funcitons in a
- IHH: symbol S_5; initial 0; levels 0-1; fixed. Indian hedgehog (Ihh) MGI:96533, NCBI gene:16147 Ihh is involved in a major feedback loop with PthrP to regulate chondrocyte differentiation in the growth plate. Ihh stimulates the production of PTHrP and thereby delays chondrocyte hypertrophy. Overall it is major regulator on chondrocyte phenotype Hedgehog (Hh) signalling pathway has critical function in bone formation. In particular Indian Hedgehog (Ihh) has an essential function in endochondral ossification IHH-PTHrP would also participate in the maintenance of articular cartilage. Dysregulation of this system might contribute to the pathog
- RAS: symbol S_6; initial 0; levels 0-1. Several growth factors can signal through Ras signalling in a non canonical way, the nature of the receptor involved is not always well defined and we assumed that the receptor activation was lineraly correlated to Ras activation. Therefore, growth factors and cytokines directly activate Ras in the model The Ras protein and Ras/ERK1/2 axis are involved in many non-canonical biochemical signals GTPases of the Ras superfamily Ras is a proto-oncogne, part of the GTPases familly. Ras proteins are activated after activation of a transmembranar receptor (mainly EGFR Epidermal Growth Factor receptor
- Infl. cytokines: symbol S_7; initial 0; levels 0-1; fixed. Pro-inflammatory cytokines upregulate catabolic processes, ECM degrading enzymes (MMPs) and other pro-inflammatory mediator, which constitutes a feedforward loop Several pro-inflammatory cytokines can be senses by chondrocytes and activate downstream pathways, this node represent typical cytokines such as IL-1 aof TNF-alpha with generic pro-inflammatory pathways without making distinctions for the subtility of each kind of pro-inflammatory cytokines Pro-inflammatory cytokines such as interleukin-1β (IL-1B) or TNF-α (TNF-alpha): Il1b MGI:96543, NCBI Gene: 16176 Even though osteoarthrtis is not
- COL-II: symbol S_8; initial 0; levels 0-1. The so called "Type II" collagen in cartilage is really a type II, IX and XI combo of fibers Type II collagen is one of the major component of extracellular matrix (ECM) surrounding proliferative or stable chondrocytes, it amount to 15–22% of the ECM by wet weight Type II collagen (col2a1): MGI:88452, NCBI gene:12824 Collagen is present in the shape of fibers in the pericellular and extracellular cartilage matrix. One of the hallmark of osteoarthritis is the replacement of type II collagen by other types, sucha as type X collagen secreted by hypertophic chondrocytes.
- MSX2: symbol S_9; initial 0; levels 0-1. Variation of Msx2 expression was shown to be associated with osteoarthritis mesh-less homeobox 2 (Msx2) Synonym: hox8. MGI:97169, NCBI gene:17702 mesh-less 2 (Msx2) is expressed in resting and proliferating chondrocytes. Msx2−/− mice show, in addition to other phenotypes, defects in both endochondral and intramembranous ossification Msx2 is an homeobox protein. Homeobox proteins are transcription factors that direct proper development by regulating specific temporal and spatial patterns of gene expression
- R_inflam: symbol S_10; initial 0; levels 0-1. Most pro-inflammatory cytokine activated pathways converge in the activation of the TAK1 kinase. This kinase is able to subsequently activate several pathways including ERK1/2/MAPK and NfkB related pathway. TAK1 unlock NfkB transcriptional activity via inhibtion of IkBa, a NfkB specific inhibitor. Receptor of inflammatory cytokines, e.g: Toll-like receptors for IL-beta or TNA-alpha Downstream target genes include ECM degrading enzymes (e.g. ADMATS5, MMP13) but gene coding for pro-inflammatory cytokines, which constitute a feedforward loop.
- FGFR3: symbol S_11; initial 0; levels 0-1. MGI:95524, NCBI gene:14184 Fgfr3 is expressed in proliferating and prehypertrophic chondrocytes and functions to inhibit postnatal chondrogenesis FGFR3 and FGFR1 are the major FGF receptor isoforms expressed in human articular cartilage and the modification of a balance between the two might contribute to OA Removal of FGFR3 leads to overgrowth . activating mutations in FGFR3 account for several dysplasias such as achondrodysplasia (dawrfism) FGFR‐3 signaling may have a chondroprotective role during the development of OA and FGFR3 expression is downregulated in articular cartilage from OA pati
- AKT: symbol S_12; initial 0; levels 0-1. Homozygous Akt1‐deficient (Akt1−/−) mice and Akt2−/− mice show similar phenotypes, including bone growth retardation Phosphoinositide‐dependent serine/threonine protein kinase Akt, also called protein kinase B (PKB) Akt1 MGI:87986 NCBI Gene: 11651. Akt1 is the dominant form (among Akt1, Akt2 and Akt3) in skeletal development & in chondrocyte The Pi3K/Akt axis integrates signals from pro-catabolic and pro-anabolic stimuli and regulates seemingly opposite functions
- HIF-2a: symbol S_13; initial 0; levels 0-1; fixed. HIF2α is a catabolic transcription factor with a likely role in the osteoarthritic process. HIF2α can become activated by pro-inflammatory cytokines and stress in the avascular, hypoxic environment of articular cartilage Hif-2alpha (hypoxic inducible factor) coded by the gene Epas1, MGI:109169 , NCBI gene:13819 Hif-2alpha is induced in cartilage during hypoxia and HIF-2alpha enhanced promoter activities of COL10A1, MMP13 and VEGFA through specific binding to the respective hypoxia-responsive elements Hif2-alpha was associated with knee osteoarthritis in genetic population study, alhtough this
- SOX9: symbol S_14; initial 0; levels 0-1. High Mobility Group-box or SRY-box transcription factor SRY (sex determining region Y)-box 9 (Sox9) MGI:98371, NCBI gene: 20682 DNA-binding protein. It is one of the major transcription factor involved during chondrocyte differentiation. Deficiencies lead to the skeletal malformation syndrome campomelic dysplasia, frequently with sex reversal The negative feedback loop between Runx2 and Sox9 is crucial for the control of chondroycte stability and hypertophic differenitation, during development and disease
- R-Smad: symbol S_15; initial 0; levels 0-1. Smad1/5/9. E.g. Smad5: MGI:1328787, NCBI gene:17129 receptor-activated Smads (R-smad) are activated when BMP binds to its membranar receptor and they associate with Smad4 to form the Smad-complex, which has a transcriptional activity in the nucleus and transduces BMP signal. R-smads are Smad1/5/8 in human and Smad1/5/9 in mouse.
- FRZB: symbol S_16; initial 0; levels 0-1; fixed. Frizzled-related protein (Frzb) or secreted frizzled-related protein 3 (sFRP3) : MGI:892032, NCBI gene: 20378 FrzB may have a protective role against cartilage degradation and MMP induction in mouse chondrocytes by attenuating deleterious effects of the activation of the canonical Wnt/β-catenin pathway. Frzb mRNA level negatively correlates with osteoarthritis and is regulated by osteoarthritis-associated factors. Frzb is a natural brake on hypertrophic differentiation in articular cartilage Verapamil (overexpressing sFRP3) protects against cartilage degradation in osteoarthritis by inhibiting
- TAK1: symbol S_17; initial 0; levels 0-1. TGF-β-activating kinase (TAK1 or Map3k7). MGI:1346877. NCBI Gene: 26409 After binding to membrane receptors (e.g. Toll-like receptors for Il-B), a kinases phosphorylation cascade takes place involving IRAK and TGF-β-activating kinase (TAK1), this linear transduction is summarized under the node TAK1 in the model Downstream of TAK1, pro-inflammatory stimuli are transduced via different pathways involving p38, ERK1/2, JNK and Nf-kB Pro-inflammatory cytokine pathways converge towards the activaction of TAK1 (via IRAK and other intermediraies not represented here) TAK1 is activated by cascades of
- ALK1: symbol S_18; initial 0; levels 0-1. Activin A receptor, type II-like 1 (Acvrl1) (TβRII) MGI:1338946, NCBI Gene: 11482 Receptors of the TGF super familly, they normally function in dimers and may be activated both by TGF-beta of BMPs Upon ligand binding, they tranduces signal via phosphorylation of downstream proteins, such as, Smads. They would promote rather pro-catabolic pathways and an increase of ALK1 amount and expression was obserged in ageing population and OA.
- Destruction complex: symbol S_19; initial 0; levels 0-1. The destruction complex (DC) is a complex of which GSK3beta in an important component (MGI:1861437), other molecules are also involved (Axin, APC, PP2A...) When the destruction complex is active, B-cat is degraded and Wnt downstream targets are not expressed When the wnt pathway is off, the transcriptional coactivator β-catenin is degraded by a multiprotein "destruction complex" that includes the tumor suppressors Axin and adenomatous polyposis coli (APC), the Ser/Thr kinases GSK-3 and CK1, protein phosphatase 2A (PP2A), and the E3-ubiquitin ligase β-TrCP.
- MMP13: symbol S_20; initial 0; levels 0-1; fixed. Matrix metalloproteinase13 mmp1, collagenase-3: MGI:1340026, NCBI gene: 17386 MMP13 is a matrix degrading enzyme typically secreted by hypertrophic chondrocytes. It would be one of the major actor of matrix degradation during endochondral ossification but also osteoarthritis. MMPs are produced by chondrocyte after pro-inflammatory stimuli MMPs are the effectors of cartilage degradation during osteoarthritis but first attempt to inhibit them by direct drug targetting was proven inefficient to prevent OA
- GREM1: symbol S_21; initial 0; levels 0-1; fixed. Gremlin1 (Grem1): MGI:1344337, NCBI gene: 23892 Gremlin mRNA level correlates with osteoarthritis (strongly decreased) and is regulated by osteoarthritis-associated factors. It is a natural brakes on hypertrophic differentiation in articular cartilage Grem1 has a BMP binding kinase activity, it functions has an antagonist to BMP signalling
- DSH: symbol S_22; initial 0; levels 0-1. The Wnt signal signals through its receptor to activate Dishevelled (Dvl1) MGI:98297, NCBI gene: 20423
- PTHrP: symbol S_23; initial 0; levels 0-1; fixed. Pthlh, parathyroid hormone-like peptide, MGI:97800, NCBI gene:19227 PTHrP siganlling prevents premature chondrocyte hypertrophy notably by promoting Runx2 degradation. It also showed potential to inhibit hypertrophy in articular chondrocytes PTHrP/PThrP receptor signalling breaks down hypertophy in chondrocytes and are involved in a Ihh/PthrP feedback loop controlling chondrocyte differentiation Pathway Summary: PTHrP signals through PPR to activate PKA, Ca2+ transients and PKC pathways. Activation of the PTH/PTHrP receptor leads to activation of multiple G proteins. The activation of Gs leads
- IGFI: symbol S_24; initial 0; levels 0-1; fixed. Insulin-like Growth Factor 1 (Igf1, IGF-I). MGI:96432, NCBI gene:16000 Insulin-like Growth Factor 1, IGF1 is involved in metabolism regulation and is very important for growth during development. There is a complex and cell stage-specific anabolic action of IGF-I in the growth plate In articular chondrocytes, IGF-I regulates differentiation, maintenance of the differentiated phenotype, and apoptosis via a PI-3 kinase pathway that modulates ERK, p38 kinase, and PKC signaling IGF-I is know is able to promote cartilage matrix production. Even though it was reported ot be overexpressed in osteoart
- HDAC4: symbol S_25; initial 0; levels 0-1. Histone deacetylase 4: MGI:3036234, NCBI gene:208727 Histone deacetylases (HDACs) modulate cell growth and differentiation by governing chromatin structure and repressing the activity of specific transcription factors. HDAC4 affects transcription fators access to DNA Overexpression of HDAC4 in proliferating chondrocytes, in vivo, inhibits hypertrophy and differentiation. "Acetylation of lysine residues within histone protein tails reduces their affinity for DNA, thereby relaxing the chromatin structure and increasing the accessibility of DNA to transcription factor. [...] Histone deacetylases
- SOCS: symbol S_26; initial 0; levels 0-1; fixed. They also negatively regulate the JAK/STAT pathway in cartilage and during osteoarthritis Suppressors of cytokine signaling -1 (Socs1). MGI:1354910, NCBI Gene: 12703 SOCS are soluble inhibitors of pro-inflammatory cytokines receptors, they prevent the downstream phosphorylation cascades. Socs prevent Nfkb activation by pro-inflammatory signals
- RUNX2: symbol S_27; initial 0; levels 0-1. runt related transcription factor 2 (Runx2) MGI:99829, NCBI gene: 12393 Runx2 is a master transcription factor for hypertophy during endochondral ossification and it may play a important role in the development of osteoarthritis too Runt-related transcription factor 2; Transcription factor involved in osteoblastic differentiation and skeletal morphogenesis. Essential for both intramembranous and endochondral ossification. Also called Cbfa1 , PEBP2A or Osf2. Disease association database: OMIM600211 The negative feedback loop between Runx2 and Sox9 is crucial for the control of chondroycte stabi
- P38: symbol S_28; initial 0; levels 0-1. p38 or mitogen-activated protein kinase 14 (Mapk14) MGI:1346865, NCBI gene: 26416 Phosphorylation of p38 is higher in human OA compared to normal tissue and p38 inhibitor was investigated as potential OA treatment p38 are mammalian MAPKs activated by the upstream kinases MKK3 and MKK6. p38 phosphorylation is increased during chondrogenisis and inhibition of p38activity blocks chondrogenisis It may be involved in the control of the Sox9 function during chondrogensis via the BMP‐2/p38 pathway. p38 has important effects on chondroycte maturation and may be o potential target for OA therapies but
- TGF-beta: symbol S_29; initial 0; levels 0-1; fixed. TGF-beta plays a key role in chondrocyte hypertophy and cartilage homeostasis. Modification of this pathway may lead to osteoarthritis and it is claimed to be a potential way of action for candidate drugs. Downstream effects depend on the ALK1/ALK5 ratio, which changes with ageing and in OA Transforming growth factor, beta (e.g. Tgfb1): MGI:98725, NCBI gene: 21803 TGF-β superfamily members act through a heteromeric receptor complex, comprised of type I and type II receptors (TβRI & TβRII) at the cell surface that transduce intracellular signals via Smad3, Smad complex or the non-canonical-Smad
- GLI2: symbol S_30; initial 0; levels 0-1. MGI:95728 , NCBI gene:14633 Glioma-associated oncogene family members (Gli1/2/3) act as a transcription factor downtream of hedgehog signalling in skeletal cells
- BMP: symbol S_31; initial 0; levels 0-1. The downstream effect of BMP ligands depends on the receptors they bind to. The model only includes a subset of potential downstream effects (noth canonical and non canonical) Overexpression of BMP2 was found in osteoarthritic tissues In growth plate BMP2 and 6 are not expressed in proliferative chondrocytes and the level rises till hypetrophy. Bone Morphogenic proteins are important factors regulating chondrogenesis and skeletogenesis during normal embryonic development e.g. Bmp2, MGI:88177; NCBI gene: 12156 BMP signalling play a important role in articular cartilage
- GSK3beta: symbol S_32; initial 0; levels 0-1. Glycogen synthase kinase 3 beta is is a multifunctional serine/threonine kinase found in all eukaryotes. It is involved in several cellular signalling pathways where it controls activity of downtream factors including transcription factors This node is a proxy for free GSK3beta (= GSK3B not included in Destruction complex). So it represents the activity of GSK3beta in other signalling parhway than the Wnt/Bcat one. Gsk3b, MGI:1861437, NCBI gene: 56637
- PI3K: symbol S_33; initial 0; levels 0-1. Phosphatidylinositol 3-kinase (pi3kr1). MGI:97583, NCBI gene: 18708 PI3K pathway control hypetrophic differentiation during endochondral ossification. PI3K inhibition reduces the length of the proliferating and particularly of the hypertrophic zone the Pi3k/Akt axis lies at the crossroad of several pathways hence it potential dual role, depending on the cellular context and environement. For instance, pro-inflammatoiry cytokines, produced during OA, are able to activate that axis. The Pi3K/Akt axis integrates signals from pro-catabolic and pro-anabolic stimuli and regulates seemingly opposite
- JNK: symbol S_34; initial 0; levels 0-1. It is a signaling kinase protein transducing signals in the MAPK signalling pathways together with ERK1/3 and p38. It stands at the end of the cascade to phosphorylate and thereby activate various transcription factors. c-Jun N-terminal kinase (JNK) or mitogen-activated protein kinase 8 (Mapk8). MGI:1346861. NCBI Gene: 26419 It is involved in the transduction of pro-inflammatory signals and the downstream transcriptional effectors represented in the model are Elk1/Ets and ATF2
- PKA: symbol S_35; initial 0; levels 0-1. cAMP dependent protein kinase (PKA) is involed in PTHrP signalling, it tranduces the signal by phosphorylation of the downstream targets cAMP/protein kinase A (Prkaca), MGI:97592, NCBI gene: 18747 Pharmacological inhibition of PKA blocks the chondrogenic differentiation of limb bud micromass cultures
- FGF: symbol S_36; initial 0; levels 0-1; fixed. Fribroblast Growth factor ligands e.g. fgf18 (shown to bind fgfr3 and promote chondrogenisis). MGI:1277980 , NCBI gene:14172 FGFs 2, 9 and in particular FGF18 together with the receptors FGFR1 and 3 are implicated in growth plate development. Via receptor activation, FGF ligands signal through various transduction pathways such as Ras/Raf/MEK/MAPK, PI3k/Akt, STAT1, FGF2 was identified as a degenerative mediator (promote catabolism) in Osteoarthritis, although its exact role is controversial Fribroblast Growth factor signalling is essential for skeletal development as was first put in evidence
- FOXO: symbol S_37; initial 0; levels 0-1. Forkhead Box O. E.g. Foxo1 MGI:1890077, NCBI Gene: 56458 "In OA chondrocytes, overexpression of FoxO1 reduced inflammatory mediators and cartilage-degrading enzymes, increased protective genes, and antagonized interleukin-1β effects" FOXO synergize with the TGF-beta pathway to regulate to downstream targets Deletion of Foxo showed that it is involved in expression of Col2a1 and Acan in cartilage FOXO is involved in the regulation of several ECM component and the deletion of Foxo resulted in spontenous degradation of articular cartilage.
- COL-X: symbol S_38; initial 0; levels 0-1; fixed. Type X collagen (col10a1): MGI:88445, NCBI gene: 12813 Type collagen is one of the main component of extracellular matrix typically secreted by hypertrophic chondrocytes, contributing to cartilage mineralization during osteoarthritis
- DLX5: symbol S_39; initial 0; levels 0-1. Homeobox transcription factor similar to Drosophila distal-less, important role in bone development and healing. NB: Homeobox proteins are transcription factors that direct proper development by regulating specific temporal and spatial patterns of gene expression. Dlx5 is expressed in (pre)hypertrophic chondrocyte and has a transcription activity promoting hypertrophy. Notably it would directly bind and activate Runx2 promotor. distal-less homeobox 5: MGI:101926, NCBI gene:13395
- ATF4: symbol S_40; initial 0; levels 0-1. Activating transcription factor 4 (Atf4). Also known as AP-1 or CREB, MGI:88096, NCBI gene: 11911 ATF4 is a leucine-zipper-containing protein of the cAMP response element-binding protein (CREB) family. Ablation of Atf4 (Atf4−/−) in mice leads to severe skeletal defects, including delayed ossification and low bone mass, short stature and short limbs. Atf4 is expressed in proliferative and prehypertrophic growth plate and articular chondrocytes
- NKX3.2: symbol S_41; initial 0; levels 0-1; fixed. NK3 homeobox 2 (nkx3-2), also called Bapx1: MGI:108015, NCBI gene: 12020 Nkx3.2 is an homeobox protein, therefore it has a transcriptional activity. It is strongly involved int he process of endochondral ossification. It notably act concomitantly with Sox9 to repress the expression of Runx2. It is a negative regulator of chondrocyte maturation Overexpression of Nkx3.2 promotes and inhibition of Nkx3.2 suppresses chondrogenic differentiation. It promotes Col-II and GAG epxression.
- IGF-IR: symbol S_42; initial 0; levels 0-1. Insulin growth factor receptor (Igf1r): MGI:96433, NCBI gene:16001 Insulin Growth Factor receptor
- NFkB: symbol S_43; initial 0; levels 0-1. NfkB is central in the intracellular transduction on pro-inflammatory signals. Nuclear Factor Kappa B Subunit (NFkb1 or p50: MGI:97312 , NCBI gene:18033) / (Rela/p65 : NCBI: 19697) NF-κB regulates the expression of many cytokines and chemokines, adhesion molecules, inflammatory mediators, and several matrix degrading enzymes NfkB is involved in the pathophysiology of osteoarthritis NF-kappa-B is a homo- or heterodimeric complex formed by the Rel-like domain-containing proteins RELA/p65, RELB, NFKB1/p105, NFKB1/p50, REL and NFKB2/p52
- STAT1: symbol S_44; initial 0; levels 0-1. STAT1 has a transcriptional activity in the nucleus in the form of homodimers signal transducer and activator of transcription-1 (Stat1) MGI:103063 , NCBI gene:20846 STAT1-p21 signalling mediates the inhibitory effects of FGFR3 on endochondral ossification & in pathological conditions STAT proteins are activated by phosphorylation thanks to JAK kinase. Intermediary JAK are not represented in the model for reason of simplification. The Stat1 in the model represents JAK/Stat1 pathway. Stat1 is upregulated in rheumatoid arthritis and osteoarthritis STAT1, originally identified as a signal transdu
- MEF2C: symbol S_45; initial 0; levels 0-1. Among the 4 mammal MEF2 genes, MEF2C (myocyte enhancer factor 2C) have been shown to have an important role in endochondral ossification Myocyte enhancer factor 2C (Mef2c): MGI:99458, NCBI gene:17260 MEF2C is expressed in (pre)hypertrophic chondrocyte promote expression, at the transcriptional level, of genes related to hypertrophy such as Col-X MEF2C operates upstream of Runx2 in chondrocyte hypertrophy and that is it directly or indirectly responsible for its expression.
- B-catenin: symbol S_46; initial 0; levels 0-1. β-catenin was upregulated in articular cartilage during osteoarthritis. Chondrocyte-specific B-catenin deletion results in decreased proliferation and delayed hypertrophic differentiation Beta-catenin is an intracellular transducer of canonical Wnt pathway. Ctnnb1. MGI:88276, NCBI gene:12387
- WNT: symbol S_47; initial 0; levels 0-1. Wnt pathway summary: The pathway is initiated bythe binding of WNT ligands to the WNT receptor (frizzled)/co-receptor (lipoprotein receptor-related protein-LRP-5/6) complex, triggering a conformational change in the downstream molecule complex that consist of Dishevelled, adenomatosis polyposis coli (APC), axin, glycogen synthase kinase 3β (GSK3β), β-catenin, and other proteins. Through sequential changes in interaction and phosphorylation status of these proteins, phosphorylation of the amino-terminal domain of β-catenin is disturbed, leading to stabilization and nuclear translocation of β-ca
- PP2A: symbol S_48; initial 0; levels 0-1. Protein phosphatase 2 (formerly 2A) (Ppp2ca) MGI:1321159, NCBI gene: 19052 Direct messenger of PKA downstream of the PTHrP growth factor. It is a negative regulator of ERK and AKT It is involved in the regulation of several important regulators of chondrocyte maturation (HDAC4, AKT, ERK1/2, etc..) and also involved in the formation of the destruction complex within hte Wnt/beta-catenin pathway
- d-EF1: symbol S_49; initial 0; levels 0-1; fixed. [delta]-EF1 or Zeb1. MGI:1344313, NCBI gene:: 21417 This gene encodes a zinc finger transcription factor. It can act as positive or negative transcriptional regulator Zeb1 is expressed in cartiage and is increased in osteoarthritic patients, it may be contribute to chondrocyte hypertophy and OA. d-EF1 (or Zeb1) play a central role in the decrease of collagen II and cartilage matrix production